D-myo-inositol (1,4,5)-trisphosphate degradation

Source: MetaCyc pathway diagram

Processes:
1. H2O + Ins(1,4,5)P3 => phosphate + Ins(1,4)P2
   catalysed by: inositol-polyphosphate 5-phosphatase [nucleus] (needs or is activated by Mg2+ [nucleus]); synaptojanin 1; synaptojanin 2; 5PTASE; inositol polyphosphate 5-phosphatase OCRL1 [Golgi-associated vesicle]; SKIP; phosphatidylinositol-4,5-bisphosphate 5-phosphatase, A; phosphatidylinositol/ inositol polyphosphate 5-phosphatase (needs or is activated by Mg2+); inositol-polyphosphate 5-phosphatase (needs or is activated by Mg2+); AT1G34120
2. Ins(1,4)P2 + H2O => Ins(4)P + phosphate
   catalysed by: IPPASE
3. H2O + Ins(4)P => phosphate + myo-inositol
   catalysed by: myo-inositol monophosphatase 2; inositol monophosphatase 1 (needs or is activated by Mg2+); inositol monophosphatase 3

Identifier: PWY-6363
